Pathway figure: MAOs in the suppression of antitumor immunity
Paper: Monoamine oxidases: A missing link between mitochondria and inflammation in chronic diseases ?. Lise Beucher, et al. Redox Biol. 2024 Nov;77(NA). PMC11525629, F3
Text mining of the figure suggests these Homo sapiens genes: PTCH1, SHH, STAT6, IL4, IL13, TAM

Caption: Role of MAOs in the suppression of antitumor immunity. Monoamine oxidases (MAOs) appear to regulate various mechanisms, depending on the type of cancer. On the one hand, increased levels of MAO-A can lead to increased production of ROS, which in turn inhibit Prolyl hydroxylase (PHD), a key regulator of hypoxia-inducible factor alpha (HIF-α), which, by binding to HIF-β, translocates to the nucleus and enables transcription of target genes involved in angiogenesis, tumor growth and metastasis. In addition, MAO-A is involved in paracrine Sonic Hedgehog (Shh) signalling, which, by binding to the Ptch1 receptor of surrounding stromal cells, enables secretion of RANKL (receptor activator of nuclear factor-κB ligand), IL-6 and TGFβ, promoting tumor seeding and colonization. Overexpression of MAO-A may also lead to polarization of macrophages into tumor-associated macrophages (TAMs), via IL-4 and IL-13, inducing the JAK-STAT6 signaling pathway. This TAMs polarization is thought to contribute to the immunosupression of TCD8+ lymphocytes, which are involved in anti-tumor defence. Finally, the overexpression of MAO-A in TCD8+ lymphocytes also enables immunosupression through the increased degradation of serotonin, an important player in TCD8+ activation and hence the secretion of cytotoxic molecules such as granzyme B and interferon y (IFN y) involved in the degradation of cancer cells
